Pathway: 1-deoxy-D-xylulose 5-phosphate biosynthesis
Organism: Lawsonia intracellularis (strain PHE/MN1-00)

Class: Metabolic intermediate biosynthesis

Sub-pathway: 1-deoxy-D-xylulose 5-phosphate from D-glyceraldehyde 3-phosphate and pyruvate
Step 1 of 1: 1-deoxy-D-xylulose-5-phosphate synthase, gene dxs (LI0408), UniProt Q1MRB3, EC 2.2.1.7
  D-glyceraldehyde 3-phosphate + pyruvate + H(+) = 1-deoxy-D-xylulose 5-phosphate + CO2 [RHEA:12605]
  Cofactors: Mg(2+), thiamine diphosphate
  Function: Catalyzes the acyloin condensation reaction between C atoms 2 and 3 of pyruvate and glyceraldehyde 3-phosphate to yield 1-deoxy-D-xylulose-5-phosphate (DXP).
  Evidence for the pathway: by sequence model
